Pathway figure: Mechanisms linking folate to cellular function
Paper: Mechanistic Target of Rapamycin Is a Novel Molecular Mechanism Linking Folate Availability and Cell Function. Elena Silva, et al. J Nutr. 2017 Jul;147(7):1237-1242. PMC5483964, FIGURE 1

Caption: Mechanisms linking folate to cellular function. Folate regulates cellular functions mediated by its well-established involvement in the synthesis of nucleotides, which are needed for DNA synthesis and repair, and its function as a methyl donor, critical for DNA methylation. We propose that folate sensing by mTOR constitutes a novel and distinct pathway by which folate modulates cell functions such as nutrient transport, protein synthesis, and mitochondrial respiration. Folate sensing by mTOR appears to involve both mTORC1 and mTORC2 and requires the folate transporter PCFT. The downstream cellular response to mTORC2 folate sensing in the lysosome is unknown. AKT, protein kinase B; mTOR, mechanistic target of rapamycin; mTORC, mechanistic target of rapamycincomplex; P, phosphorylated protein; PCFT, proton-coupled folate transporter; PKCα, protein kinase C α; SGK1, serum- and glucocorticoid-regulated kinase; S6K, p70 S6 kinase 1; 4EBP1, eukaryotic initiation factor 4E binding protein-1.
